Schematic depiction of chromium resistance and toxicology in bacterial cell: (1) chromate due to the structural similarity with sulfate enters the bacterial cell through sulfate transporter encoded by the chromosomal DNA
Enhancing phytoremediation of chromium-stressed soils through plant-growth-promoting bacteria. Munees Ahemad. J Genet Eng Biotechnol. 2015 Jun;13(1):51-58. PMC6299803, F2

Schematic depiction of chromium resistance and toxicology in bacterial cell: (1) chromate due to the structural similarity with sulfate enters the bacterial cell through sulfate transporter encoded by the chromosomal DNA. (2) Plasmid DNA encoded efflux systems are used to expel the intracellular chromates outside the bacterial cell to resist the chromate toxicity. (3) Aerobic Cr6+ reduction into Cr3+ involves soluble reductase which requires NAD(P)H as an electron donor while anaerobic Cr6+ reduction occurs in the electron transport pathway by cytochrome b (cyt b) or cytochrome c (cyt c) along the respiratory chains in the inner membrane; Cr3+ cannot pass the bacterial cell membranes due to the insolubility of Cr3+ derivatives. (4) Membrane-embedded chromate reductase which is encoded by the chromosomal DNA, reduces Cr6+ anaerobically in the presence of electron donors. (5) Cr5+ produced during the redox cycle of Cr6+ produces oxidative stress by the production of reactive oxygen species (ROS). (6) To combat the ROS generated oxidative stress, protective metabolic enzymes superoxide dismutase, catalase and glutathione are secreted. Some outer membrane proteins are also involved to counter the oxidative stress. (7) Cr6+ and principally Cr3+ not only negatively affects DNA replication and RNA transcription by damaging DNA but also alters gene expression. In addition, Cr3+ also damages proteins by impairing their functions. (8) DNA repair system is activated in order to repair the damaged DNA (Source: Ahemad ).
